Reaction catalysed:
- glycerol + diphosphate = glycerol 1-phosphate + phosphate + H(+)
Rhea reactions: glycerol + diphosphate = glycerol 1-phosphate + phosphate + H(+) (RHEA:13689)

This is EC 2.7.1.79, diphosphate--glycerol phosphotransferase.
Other names: pyrophosphate--glycerol phosphotransferase
Class: Transferases (EC 2.-.-.-) > Transferring phosphorus-containing groups (EC 2.7.-.-) > Phosphotransferases with an alcohol group as acceptor (EC 2.7.1.-)
Comments:
- May be identical with EC 3.1.3.9.
